Pathway figure: RIGI-like receptor pathway
Paper: Mitochondria in innate immunity. Damien Arnoult, et al. EMBO Rep. 2011 Sep;12(9):901-910. PMC3166463, Figure 1
Text mining of the figure suggests these Homo sapiens genes: RIGI, MAVS, TAB2, IRF3, IRF7, TANK, TRAF3, TRAF6

Caption: Overview of the RIGI-like receptor pathway. Viral RNAs are recognized in the cytosol by the helicases RIGI or MDA5. The amino-termini of RIGI and MDA5 contain two CARD domains that interact with the CARD domain of the mitochondrial adaptor MAVS. MAVS, after recruitment of transactivators, induces phosphorylation of IRF3 and IRF7 and NF-κB activation, leading to the production of type I IFNs and pro-inflammatory cytokines, respectively. dsRNA, double-stranded RNA; ER, endoplasmic reticulum; IκBα, inhibitor of κ light polypeptide gene enhancer in B cells, α; IKKɛ, IκB kinase; IRF, interferon response factor; MDA5, melanoma differentiation associated gene 5; NAP, NF-κB-activating kinase-associated protein; NEMO, NF-κB essential modifier; NF-κB, nuclear factor κB; pppssRNA, 5′ triphosphate single stranded RNA; RIGI, retinoic acid-inducible gene I; STING, stimulator of interferon genes; TAB, TAK1-associated binding protein; TAK, TGF-β-activated kinase; TANK, TRAF family member-associated NF-κB activator; TBK, TANK-binding kinase; TRAF, TNF-receptor-associated factor.
